Cesium
Bos taurus, Comparative Toxicogenomics Database, MeSH D002586

Interactions in context:
- Cesium inhibits the reaction [KCNJ2 protein results in increased transport of Potassium] (PMID 10967048)
- Cesium binds to and promotes the reaction [[PROC protein results in increased metabolism of 4-methylumbelliferylguanidinobenzoate] which results in increased abundance of 7-hydroxy-3-methylcoumarin] (PMID 3793723)
